Caption: An overview of carbon metabolism with enzymes affected by methotrexate. MTX can be seen inhibiting many enzymes involved in glucose metabolism. The enzymes inhibited in this figure are all dehydrogenase enzymes and involved in reduction of NAD +/NADP + to NADH/NADPH. These reduced compounds are involved in multiple cellular reactions, the regeneration of reduced glutathione being one of them. Also seen in this figure is the incorporation of asparagine and glutamine as carbon sources for the production of TCA cycle intermediates.Legend: NAD +, nicotinamide adenine dinucleotide; NADP +, nicotinamide adenine dinucleotide phosphate; NADH, reduced nicotinamide adenine dinucleotide; NADPH, reduced nicotinamide adenine dinucleotide phosphate; star-shape indicates reaction of multiple reactants and products with various intermediates. Dashed lines indicate a metabolite is present in two locations along the metabolic pathway. Bold lines indicate an irreversible reaction.
Paper: Cancer metabolism and oxidative stress: Insights into carcinogenesis and chemotherapy via the non-dihydrofolate reductase effects of methotrexate. Joshua A. Hess, et al. BBA Clin. 2015 Jun;3:152-161. PMC4661551, F2
Pathway figure: An overview of carbon metabolism with enzymes affected by methotrexate
